An enzyme

The enzyme described above: Transferred to 5.4.2.7
EC 2.7.5.6
Class: Transferases > Transferring phosphorus-containing groups > Phosphotransferases with regeneration of donors, apparently catalysing intramolecular transfers (deleted sub-subclass)

## Comment
  Transferred entry: phosphopentomutase. Now EC 5.4.2.7, phosphopentomutase

## History
  EC 2.7.5.6 created 1972, deleted 1984
